Caption: (A) The metabolic pathway of mixotrophic E. coli with in situ CO2 recycling and (B) schematic of how RuBisCO activase relieves the in vivo RuBP inhibition of RuBisCO.
Paper: The Catalytic Role of RuBisCO for in situ CO2 Recycling in Escherichia coli. Ju-Jiun Pang, et al. Front Bioeng Biotechnol. 2020;8:543807. PMC7734965, F1
Pathway figure: The metabolic pathway of mixotrophic E
